MNXR205283: reaction in the MetaNetX namespace

Reaction: 5-trans Prostaglandin D2 (MNXM1119322) = 9-Deoxy-delta12-PGD2 (MNXM151627) + H2O (WATER)
Not balanced or not checked.
Compounds:
- 5-trans Prostaglandin D2 (MNXM1119322; chebi:156156), C20H32O5, charge 0, SMILES CCCCC[C@H](O)/C=C/[C@H]1C(=O)C[C@H](O)[C@@H]1C/C=C/CCCC(=O)O
- 9-Deoxy-delta12-PGD2 (MNXM151627; chebi:175297), C20H32O4, charge 0, SMILES CCCCC[C@H](O)C/C=C1/C(=O)CC[C@@H]1C/C=C\CCCC(=O)O
- H2O (WATER; mnx:WATER), H2O, charge 0, SMILES [H]O[H]

The same reaction in each source database:
- VMH HMR_1383: Water + 9-deoxy-delta12-PGD2 => 2 h + prostaglandin D2(1-)
- VMH RE3535R: 2 h + prostaglandin D2(1-) => Water + 9-deoxy-delta12-PGD2
